Pentose phosphate pathway in Bacteroides fragilis (strain ATCC 25285 / DSM 2151 / CCUG 4856 / JCM 11019 / LMG 10263 / NCTC 9343 / Onslow / VPI 2553 / EN-2)

Class: Carbohydrate degradation

Sub-pathway: D-glyceraldehyde 3-phosphate and beta-D-fructose 6-phosphate from D-ribose 5-phosphate and D-xylulose 5-phosphate (non-oxidative stage)
Step 2 of 3: Transaldolase, gene tal (BF3082), UniProt Q5LAU6, EC 2.2.1.2
  D-sedoheptulose 7-phosphate + D-glyceraldehyde 3-phosphate = D-erythrose 4-phosphate + beta-D-fructose 6-phosphate [RHEA:17053]
  Location: Cytoplasm
  Function: Transaldolase involved in the non-oxidative phase in the pentose phosphate pathway. Catalyzes the reversible conversion of sedoheptulose-7-phosphate and D-glyceraldehyde 3-phosphate into erythrose-4-phosphate and beta-D-fructose 6-phosphate. Transaldolase is important for the balance of metabolites in the pentose-phosphate pathway.
  Evidence for the pathway: by sequence model
